Maltose degradation in Fusobacterium mortiferum

Class: Glycan degradation

Member: Maltose-6'-phosphate glucosidase, gene malH, UniProt O06901, EC 3.2.1.122
  alpha-maltose 6'-phosphate + H2O = D-glucose 6-phosphate + D-glucose [RHEA:20421]
  Cofactors: NAD(+), Mn(2+), Fe(2+), Co(2+), Ni(2+)
